One subsystem of Koduru2022 - Lactobacillus casei subsp. casei ATCC 393 (BioModels MODEL2210190001), a genome-scale metabolic model of Lacticaseibacillus casei: 83 reactions and 17 genes.

- ATP [cytoplasm] + CoA [cytoplasm] + octanoate (n-C8:0) [extracellular] -> AMP [cytoplasm] + Octanoyl-CoA (n-C8:0CoA) [cytoplasm] + Diphosphate [cytoplasm]. fatty-acid-CoA ligase (octanoate transport via vectoral Co-A coupling) (EC 6.2.1.3), encoded by COBRAProtein575.
- acyl carrier protein + Octanoyl-CoA (n-C8:0CoA) -> CoA + Octanoyl-[acyl-carrier protein] in the cytoplasm. Pseudo rxn for FA acyl transfer, no gene assigned.
- H+ + Malonyl acyl carrier protein + Octanoyl-[acyl-carrier protein] -> 3 Oxodecanoyl acyl carrier protein + acyl carrier protein + CO2 in the cytoplasm. Octanoyl acyl carrier proteinmalonyl acyl carrier protein C acyltransferase decarboxylating (EC 2.3.1.41), encoded by COBRAProtein38.
- 3 Oxodecanoyl acyl carrier protein + H+ + NADPH -> 3R 3 Hydroxydecanoyl acyl carrier protein + NADP+ in the cytoplasm. 3R 3 Hydroxydecanoyl acyl carrier proteinNADP oxidoreductase (EC 1.1.1.100), encoded by COBRAProtein36 or COBRAProtein37 or COBRAProtein35.
- 3R 3 Hydroxydecanoyl acyl carrier protein -> H2O + trans-Dec-2-enoyl[acyl carrier protein] in the cytoplasm. 3R 3 Hydroxybutanoyl acyl carrier protein hydro lyase (EC 4.2.1.60), encoded by COBRAProtein31 or COBRAProtein32.
- H+ + NADH + trans-Dec-2-enoyl[acyl carrier protein] -> Decanoyl acyl carrier protein + NAD+ in the cytoplasm. Decanoyl acyl carrier proteinmalonyl CoA C acyltransferase (EC 1.3.1.9), encoded by COBRAProtein206.
- Decanoyl acyl carrier protein + H+ + Malonyl acyl carrier protein -> 3 Oxododecanoyl acyl carrier protein + acyl carrier protein + CO2 in the cytoplasm. Decanoyl acyl carrier proteinmalonyl acyl carrier protein C acyltransferase (EC 2.3.1.41), encoded by COBRAProtein38.
- 3 Oxododecanoyl acyl carrier protein + H+ + NADPH -> R 3 Hydroxydodecanoyl acyl carrier protein + NADP+ in the cytoplasm. 3R 3 Hydroxydodecanoyl acyl carrier proteinNADP oxidoreductase (EC 1.1.1.100), encoded by COBRAProtein36 or COBRAProtein37 or COBRAProtein35.
- R 3 Hydroxydodecanoyl acyl carrier protein -> H2O + trans-Dodec-2-enoyl[acyl carrier protein] in the cytoplasm. 3R 3 Hydroxybutanoyl acyl carrier protein hydro lyase (EC 4.2.1.61), encoded by COBRAProtein31 or COBRAProtein32.
- H+ + NADH + trans-Dodec-2-enoyl[acyl carrier protein] -> Dodecanoyl acyl carrier protein + NAD+ in the cytoplasm. Dodecanoyl acyl carrier protein malonyl CoA C acyltransferase (EC 1.3.1.9), encoded by COBRAProtein206.
- Dodecanoyl acyl carrier protein + H+ + Malonyl acyl carrier protein -> 3 Oxotetradecanoyl acyl carrier protein + acyl carrier protein + CO2 in the cytoplasm. Dodecanoyl acyl carrier proteinmalonyl acyl carrier protein C acyltransferase (EC 2.3.1.41), encoded by COBRAProtein38.
- 3 Oxotetradecanoyl acyl carrier protein + H+ + NADPH -> 3R 3 Hydroxytetradecanoyl acyl carrier protein + NADP+ in the cytoplasm. 3R 3 Hydroxytetradecanoyl acyl carrier proteinNADP oxidoreductase (EC 1.1.1.100), encoded by COBRAProtein36 or COBRAProtein37 or COBRAProtein35.
- 3R 3 Hydroxytetradecanoyl acyl carrier protein -> H2O + trans-Tetradec-2-enoyl[acyl carrier protein] in the cytoplasm. 3R 3 Hydroxypalmitoyl acyl carrier protein hydro lyase (EC 4.2.1.61), encoded by COBRAProtein31 or COBRAProtein32.
- H+ + NADH + trans-Tetradec-2-enoyl[acyl carrier protein] -> Tetradecanoyl[acyl-carrier protein] + NAD+ in the cytoplasm. Tetradecanoyl acyl carrier proteinmalonyl CoA C acyltransferase (EC 1.3.1.9), encoded by COBRAProtein206.
- H+ + Malonyl acyl carrier protein + Tetradecanoyl[acyl-carrier protein] -> 3 Oxohexadecanoyl acp + acyl carrier protein + CO2 in the cytoplasm. Tetradecanoyl acyl carrier proteinmalonyl acyl carrier protein C acyltransferase (EC 2.3.1.41), encoded by COBRAProtein38.
- 3 Oxohexadecanoyl acp + H+ + NADPH -> 3R 3 Hydroxypalmitoyl acyl carrier protein + NADP+ in the cytoplasm. 3R 3 Hydroxypalmitoyl acyl carrier proteinNADP oxidoreductase (EC 1.1.1.100), encoded by COBRAProtein36 or COBRAProtein37 or COBRAProtein35.
- 3R 3 Hydroxypalmitoyl acyl carrier protein -> H2O + trans-Hexadec-2-enoyl[acyl carrier protein] in the cytoplasm. 3R 3 Hydroxypalmitoyl acyl carrier protein hydro lyase (EC 4.2.1.61), encoded by COBRAProtein31 or COBRAProtein32.
- H+ + NADH + trans-Hexadec-2-enoyl[acyl carrier protein] -> NAD+ + Hexadecanoyl acyl carrier protein in the cytoplasm. Hexadecanoyl acyl carrier proteinmalonyl CoA C acyltransferase (EC 1.3.1.9), encoded by COBRAProtein206.
- H+ + Malonyl acyl carrier protein + Hexadecanoyl acyl carrier protein -> 3 Oxooctadecanoyl acp + acyl carrier protein + CO2 in the cytoplasm. Hexadecanoyl acyl carrier proteinmalonyl acyl carrier protein C acyltransferase (EC 2.3.1.41), encoded by COBRAProtein38.
- 3 Oxooctadecanoyl acp + H+ + NADPH -> 3R 3 Hydroxyoctadecanoyl acyl carrier protein + NADP+ in the cytoplasm. 3R 3 Hydroxyoctadecanoyl acyl carrier proteinNADP oxidoreductase (EC 1.1.1.100), encoded by COBRAProtein36 or COBRAProtein37 or COBRAProtein35.
- 3R 3 Hydroxyoctadecanoyl acyl carrier protein -> H2O + trans-Octadec-2-enoyl[acyl carrier protein] in the cytoplasm. 3R 3 Hydroxyoctadecanoyl acyl carrier protein hydro lyase (EC 4.2.1.61), encoded by COBRAProtein31 or COBRAProtein32.
- H+ + NADH + trans-Octadec-2-enoyl[acyl carrier protein] -> NAD+ + Octadecanoyl-[acyl-carrier protein] in the cytoplasm. Octadecanoyl acyl carrier proteinmalonyl CoA C acyltransferase (EC 1.3.1.9), encoded by COBRAProtein206.
- trans-Octadec-2-enoyl[acyl carrier protein] <-> cis Octadec 2 enoyl acyl carrier protein in the cytoplasm. Fatty acid enoyl isomerase (FabM reaction 181), no gene assigned.
- acyl carrier protein + Acetyl-CoA <-> Acetyl_ACP + CoA in the cytoplasm. Acetyl CoA ACP transacylase (EC 2.3.1.38), encoded by COBRAProtein61.
- Acetyl_ACP + H+ + Malonyl acyl carrier protein -> acyl carrier protein + Acetoacetyl acyl carrier protein + CO2 in the cytoplasm. Acyl-[acyl-carrier-protein]:malonyl-[acyl-carrier-protein] C-acyltransferase (decarboxylating) (EC 2.3.1.41), encoded by COBRAProtein61.
- acyl carrier protein + Malonyl-CoA -> CoA + Malonyl acyl carrier protein in the cytoplasm. Malonyl CoAacyl carrier protein S malonyltransferase (EC 2.3.1.39), encoded by COBRAProtein391.
- Butyryl acyl carrier protein + H+ + Malonyl acyl carrier protein -> 3 Oxohexanoyl acyl carrier protein + acyl carrier protein + CO2 in the cytoplasm. Butyryl acyl carrier proteinmalonyl acyl carrier proteinC acyltransferase decarboxylating (EC 2.3.1.41), encoded by COBRAProtein38.
- 3 Oxohexanoyl acyl carrier protein + H+ + NADPH -> R 3 Hydroxyhexanoyl acp + NADP+ in the cytoplasm. 3R 3 Hydroxyhexanoyl acyl carrier proteinNADP oxidoreductase (EC 1.1.1.100), encoded by COBRAProtein36 or COBRAProtein37 or COBRAProtein35.
- R 3 Hydroxyhexanoyl acp -> H2O + trans Hex 2 enoyl acp in the cytoplasm. 3R 3 Hydroxybutanoyl acyl carrier protein hydro lyase (EC 4.2.1.58), encoded by COBRAProtein31 or COBRAProtein32.
- H+ + NADH + trans Hex 2 enoyl acp -> Hexanoyl acyl carrier protein + NAD+ in the cytoplasm. Hexanoyl acyl carrier proteinmalonyl CoA C acyltransferase (EC 1.3.1.9), encoded by COBRAProtein206.
- H+ + Hexanoyl acyl carrier protein + Malonyl acyl carrier protein -> 3 Oxooctanoyl acyl carrier protein + acyl carrier protein + CO2 in the cytoplasm. Hexanoyl acyl carrier proteinmalonyl acyl carrier protein C acyltransferase (EC 2.3.1.41), encoded by COBRAProtein38.
- 3 Oxooctanoyl acyl carrier protein + H+ + NADPH -> R 3 Hydroxyoctanoyl acyl carrier protein + NADP+ in the cytoplasm. 3R 3 Hydroxyoctanoyl acyl carrier proteinNADP oxidoreductase (EC 1.1.1.100), encoded by COBRAProtein36 or COBRAProtein37 or COBRAProtein35.
- R 3 Hydroxyoctanoyl acyl carrier protein -> H2O + trans-Oct-2-enoyl[acyl carrier protein] in the cytoplasm. 3R 3 Hydroxybutanoyl acyl carrier protein hydro lyase (EC 4.2.1.58), encoded by COBRAProtein31 or COBRAProtein32.
- H+ + NADH + trans-Oct-2-enoyl[acyl carrier protein] -> NAD+ + Octanoyl-[acyl-carrier protein] in the cytoplasm. Octanoyl acyl carrier proteinmalonyl CoA C acyltransferase (EC 1.3.1.9), encoded by COBRAProtein206.
- H2O + Octanoyl-[acyl-carrier protein] -> acyl carrier protein + H+ + octanoate (n-C8:0) in the cytoplasm. fatty-acyl-ACP hydrolase (EC 3.1.2.14), encoded by COBRAProtein211.
- acyl carrier protein + dcacoa -> CoA + Decanoyl acyl carrier protein in the cytoplasm. Pseudo rxn for FA acyl transfer, no gene assigned.
- Decanoyl acyl carrier protein + H2O -> acyl carrier protein + Decanoate (n-C10:0) + H+ in the cytoplasm. fatty-acyl-ACP hydrolase (EC 3.1.2.14), encoded by COBRAProtein211.
- acyl carrier protein + ddcacoa -> CoA + Dodecanoyl acyl carrier protein in the cytoplasm. Pseudo rxn for FA acyl transfer, no gene assigned.
- Dodecanoyl acyl carrier protein + H2O -> acyl carrier protein + Dodecanoate (n-C12:0) + H+ in the cytoplasm. fatty-acyl-ACP hydrolase (EC 3.1.2.14), encoded by COBRAProtein211.
- acyl carrier protein + myrscoa -> CoA + Tetradecanoyl[acyl-carrier protein] in the cytoplasm. Pseudo rxn for FA acyl transfer, no gene assigned.
- H2O + Tetradecanoyl[acyl-carrier protein] -> acyl carrier protein + H+ + tetradecanoate (n-C14:0) in the cytoplasm. fatty-acyl-ACP hydrolase (EC 3.1.2.14), encoded by COBRAProtein211.
- acyl carrier protein + palmcoa -> CoA + Hexadecanoyl acyl carrier protein in the cytoplasm. Pseudo rxn for FA acyl transfer, no gene assigned.
- H2O + Hexadecanoyl acyl carrier protein -> acyl carrier protein + H+ + Hexadecanoate (n-C16:0) in the cytoplasm. fatty-acyl-ACP hydrolase (EC 3.1.2.14), encoded by COBRAProtein211.
- acyl carrier protein + hdcoa -> CoA + Hexadecanoyl acyl carrier protein in the cytoplasm. Pseudo rxn for FA acyl transfer, no gene assigned.
- H+ + Hexadecanoyl acyl carrier protein + Malonyl acyl carrier protein -> 3ococtd9eACP + acyl carrier protein + CO2 in the cytoplasm. 3-oxoacyl-[acyl-carrier-protein] synthase (n-C18:1) (EC 2.3.1.41), encoded by COBRAProtein61.
- 3ococtd9eACP + H+ + NADPH -> 3hcoctd9eACP + NADP+ in the cytoplasm. 3-oxoacyl-[acyl-carrier-protein] reductase (n-C18:1) (EC 1.1.1.100), encoded by COBRAProtein37 or COBRAProtein36.
- 3hcoctd9eACP -> H2O + t3c9octdeACP in the cytoplasm. 3-hydroxyacyl-[acyl-carrier-protein] dehydratase (n-C18:1) (EC 4.2.1.61), encoded by COBRAProtein31.
- H+ + NADH + t3c9octdeACP -> NAD+ + Cis-octadec-9-enoyl-[acyl-carrier protein] (n-C18 1) in the cytoplasm. enoyl-[acyl-carrier protein] reductase II (EC 1.3.1.9), encoded by COBRAProtein206.
- acyl carrier protein + ocdcacoa -> CoA + Octadecanoyl-[acyl-carrier protein] in the cytoplasm. Pseudo rxn for FA acyl transfer, no gene assigned.
- acyl carrier protein + octe(9)coa -> cis Octadec 2 enoyl acyl carrier protein + CoA in the cytoplasm. Pseudo rxn for FA acyl transfer, no gene assigned.
- H+ + Hexadecanoyl acyl carrier protein + Malonyl acyl carrier protein -> 3-oxo-cis-vacc-11-enoyl-[acyl-carrier protein] + acyl carrier protein + CO2 in the cytoplasm. 3-oxoacyl-[acyl-carrier-protein] synthase (n-C18:1) (EC 2.3.1.41), encoded by COBRAProtein61.
- 3-oxo-cis-vacc-11-enoyl-[acyl-carrier protein] + H+ + NADPH -> (R)-3-hydroxy-cis-vacc-11-enoyl-[acyl-carrier protein] + NADP+ in the cytoplasm. 3-oxoacyl-[acyl-carrier-protein] reductase (n-C18:1) (EC 1.1.1.100), encoded by COBRAProtein37 or COBRAProtein36.
- (R)-3-hydroxy-cis-vacc-11-enoyl-[acyl-carrier protein] -> H2O + Trans-3-cis-11-vacceoyl-[acyl-carrier protein] in the cytoplasm. 3-hydroxyacyl-[acyl-carrier-protein] dehydratase (n-C18:1) (EC 4.2.1.59), encoded by COBRAProtein31.
- H+ + NADH + Trans-3-cis-11-vacceoyl-[acyl-carrier protein] -> cvaceACP + NAD+ in the cytoplasm. enoyl-[acyl-carrier protein] reductase II (EC 1.3.1.9), encoded by COBRAProtein206.
- Acetyl-CoA + H+ + Malonyl acyl carrier protein -> Acetoacetyl acyl carrier protein + CO2 + CoA in the cytoplasm. beta-ketoacyl-ACP synthase III (EC 2.3.1.41), encoded by COBRAProtein61.
- Acetoacetyl acyl carrier protein + H+ + NADPH -> 3R 3 Hydroxybutanoyl acyl carrier protein + NADP+ in the cytoplasm. 3R 3 Hydroxybutanoyl acyl carrier proteinNADP oxidoreductase (EC 1.1.1.100), encoded by COBRAProtein36 or COBRAProtein37 or COBRAProtein35.
- 3R 3 Hydroxybutanoyl acyl carrier protein -> But 2 enoyl acyl carrier protein + H2O in the cytoplasm. 3R 3 Hydroxybutanoyl acyl carrier protein hydro lyase (EC 4.2.1.58), encoded by COBRAProtein31 or COBRAProtein32.
- But 2 enoyl acyl carrier protein + H+ + NADH -> Butyryl acyl carrier protein + NAD+ in the cytoplasm. Butyryl acyl carrier proteinmalonyl CoA C acyltransferase (EC 1.3.1.9), encoded by COBRAProtein206.
- dec3eACP + H+ + Malonyl acyl carrier protein -> 3oddec5eACP + acyl carrier protein + CO2 in the cytoplasm. 3-oxoacyl-[acyl-carrier-protein] synthase (n-C12:1) (EC 2.3.1.41), encoded by COBRAProtein61.
- 3oddec5eACP + H+ + NADPH -> 3hddec5eACP + NADP+ in the cytoplasm. 3-oxoacyl-[acyl-carrier-protein] reductase (n-C12:1) (EC 1.1.1.100), encoded by COBRAProtein37 or COBRAProtein36.
- 3hddec5eACP -> H2O + t3ddec5eACP in the cytoplasm. 3-hydroxyacyl-[acyl-carrier-protein] dehydratase (n-C12:1) (EC 4.2.1.61), encoded by COBRAProtein31.
- H+ + NADH + t3ddec5eACP -> Cis-dodec-5-enoyl-[acyl-carrier protein] (n-C12:1) + NAD+ in the cytoplasm. enoyl-[acyl-carrier protein] reductase II (EC 1.3.1.9), encoded by COBRAProtein206.
- Cis-dodec-5-enoyl-[acyl-carrier protein] (n-C12:1) + H+ + Malonyl acyl carrier protein -> 3-oxo-cis-myristol-7-eoyl-[acyl-carrier protein] + acyl carrier protein + CO2 in the cytoplasm. 3-oxoacyl-[acyl-carrier-protein] synthase (n-C14:1) (EC 2.3.1.41), encoded by COBRAProtein61.
- 3-oxo-cis-myristol-7-eoyl-[acyl-carrier protein] + H+ + NADPH -> (R)-3-hydroxy-cis-myristol-7-eoyl-[acyl-carrier protein] + NADP+ in the cytoplasm. 3-oxoacyl-[acyl-carrier-protein] reductase (n-C14:1) (EC 1.1.1.100), encoded by COBRAProtein37 or COBRAProtein36.
- (R)-3-hydroxy-cis-myristol-7-eoyl-[acyl-carrier protein] -> H2O + Trans-3-cis-7-myristoleoyl-[acyl-carrier protein] in the cytoplasm. 3-hydroxyacyl-[acyl-carrier-protein] dehydratase (n-C14:1) (EC 4.2.1.61), encoded by COBRAProtein31.
- H+ + NADH + Trans-3-cis-7-myristoleoyl-[acyl-carrier protein] -> NAD+ + Cis-tetradec-7-enoyl-[acyl-carrier protein] (n-C14:1) in the cytoplasm. enoyl-[acyl-carrier protein] reductase II (EC 1.3.1.9), encoded by COBRAProtein206.
- H+ + Malonyl acyl carrier protein + Cis-tetradec-7-enoyl-[acyl-carrier protein] (n-C14:1) -> 3-oxo-cis-palm-9-eoyl-[acyl-carrier protein] + acyl carrier protein + CO2 in the cytoplasm. 3-oxoacyl-[acyl-carrier-protein] synthase (n-C16:1) (EC 2.3.1.41), encoded by COBRAProtein61.
- 3-oxo-cis-palm-9-eoyl-[acyl-carrier protein] + H+ + NADPH -> (R)-3-hydroxy-cis-palm-9-eoyl-[acyl-carrier protein] + NADP+ in the cytoplasm. 3-oxoacyl-[acyl-carrier-protein] reductase (n-C16:1) (EC 1.1.1.100), encoded by COBRAProtein37 or COBRAProtein36.
- (R)-3-hydroxy-cis-palm-9-eoyl-[acyl-carrier protein] -> H2O + Trans-3-cis-9-palmitoleoyl-[acyl-carrier protein] in the cytoplasm. 3-hydroxyacyl-[acyl-carrier-protein] dehydratase (n-C16:1) (EC 4.2.1.61), encoded by COBRAProtein31.
- H+ + NADH + Trans-3-cis-9-palmitoleoyl-[acyl-carrier protein] -> Hexadecanoyl acyl carrier protein + NAD+ in the cytoplasm. enoyl-[acyl-carrier protein] reductase II (EC 1.3.1.9), encoded by COBRAProtein206.
- trans-Hexadec-2-enoyl[acyl carrier protein] <-> cis Hexadec 2 enoyl acyl carrier protein in the cytoplasm. Fatty acid enoyl isomerase (FabM reaction), no gene assigned.
- ATP [cytoplasm] + CoA [cytoplasm] + Decanoate (n-C10:0) [extracellular] -> AMP [cytoplasm] + dcacoa [cytoplasm] + Diphosphate [cytoplasm]. fatty-acid--CoA ligase (decanoate) (EC 6.2.1.3), encoded by COBRAProtein575.
- ATP [cytoplasm] + CoA [cytoplasm] + Dodecanoate (n-C12:0) [extracellular] -> AMP [cytoplasm] + ddcacoa [cytoplasm] + Diphosphate [cytoplasm]. fatty-acid--CoA ligase (dodecanoate) (EC 6.2.1.3), encoded by COBRAProtein575.
- ATP [cytoplasm] + CoA [cytoplasm] + ttdca [extracellular] -> AMP [cytoplasm] + myrscoa [cytoplasm] + Diphosphate [cytoplasm]. fatty-acid--CoA ligase (tetradecanoate) (EC 6.2.1.3), encoded by COBRAProtein575.
- ATP [cytoplasm] + CoA [cytoplasm] + Hexadecanoate (n-C16:0) [extracellular] -> AMP [cytoplasm] + palmcoa [cytoplasm] + Diphosphate [cytoplasm]. fatty-acid--CoA ligase (hexadecanoate) (EC 6.2.1.3), encoded by COBRAProtein575.
- ATP [cytoplasm] + CoA [cytoplasm] + Hexadecenoate (n-C16:1) [extracellular] -> AMP [cytoplasm] + hdcoa [cytoplasm] + Diphosphate [cytoplasm]. fatty-acid--CoA ligase (hexadecenoate) (EC 6.2.1.3), encoded by COBRAProtein575.
- ATP [cytoplasm] + CoA [cytoplasm] + Octadecanoate (n-C18:0) [extracellular] -> AMP [cytoplasm] + ocdcacoa [cytoplasm] + Diphosphate [cytoplasm]. fatty-acid--CoA ligase (octadecanoate) (EC 6.2.1.3), encoded by COBRAProtein575.
- ATP [cytoplasm] + CoA [cytoplasm] + Octadecenoate (n-C18:1) [extracellular] -> AMP [cytoplasm] + octe(9)coa [cytoplasm] + Diphosphate [cytoplasm]. fatty-acid--CoA ligase (octadecenoate) (EC 6.2.1.3), encoded by COBRAProtein575.
- Acetyl-CoA + 17 H+ + 6 Malonyl-CoA + 12 NADPH -> 6 CO2 + 7 CoA + 5 H2O + 12 NADP+ + tetradecanoate (n-C14:0) in the cytoplasm. b-ketoacyl synthetase (n-C14:0) (EC 2.3.1.41), encoded by COBRAProtein61.
- Acetyl-CoA + 19 H+ + 7 Malonyl-CoA + 13 NADPH -> 7 CO2 + 8 CoA + 6 H2O + Hexadecenoate (n-C16:1) + 13 NADP+ in the cytoplasm. b-ketoacyl synthetase (n-C16:1) (EC 2.3.1.41), encoded by COBRAProtein61.
- Acetyl-CoA + 20 H+ + 7 Malonyl-CoA + 14 NADPH -> 7 CO2 + 8 CoA + 6 H2O + Hexadecanoate (n-C16:0) + 14 NADP+ in the cytoplasm. b-ketoacyl synthetase (palmitate, n-C16:0) (EC 2.3.1.41), encoded by COBRAProtein61.
- Acetyl-CoA + Carboxybiotin-carboxyl-carrier protein -> Holo-carboxylase + Malonyl-CoA in the cytoplasm. Acetyl CoA carbon dioxide ligase ADP forming (EC 6.4.1.2), encoded by COBRAProtein631 and COBRAProtein632 and COBRAProtein633.
- ATP + Holo-carboxylase + Bicarbonate -> ADP + Carboxybiotin-carboxyl-carrier protein + H+ + Phosphate in the cytoplasm. biotin carboxyl carrier protein carbon dioxide ligase ADP forming (EC 6.3.4.14), encoded by (COBRAProtein127 or COBRAProtein641) and COBRAProtein640.

Genes: COBRAProtein31, COBRAProtein32, COBRAProtein36, COBRAProtein37, COBRAProtein35, COBRAProtein38, COBRAProtein61, COBRAProtein206, COBRAProtein211, COBRAProtein391, COBRAProtein575, COBRAProtein631, COBRAProtein632, COBRAProtein633, COBRAProtein127, COBRAProtein641, COBRAProtein640

Subsystem: Fatty acid biosynthesis